Curated chemical-gene interactions, Comparative Toxicogenomics Database
Organism: Homo sapiens

The compound results in decreased expression of protein:
- CSF2, IFNG, IL2, IL3, IL4, IL5 (PMID 11407316)
- CCL2, VEGFA (PMID 20116850)

The compound results in increased expression of protein:
- CCL3, CCL4 (PMID 20116850)

Compound: alclometasone dipropionate (MeSH C021137)
